A compound

Properties:
  Formula: C15H10O2R

Reactions:
  UDP-glucose + this compound <=> UDP + Anthocyanin 3'-O-beta-D-glucoside (R07266, EC 2.4.1.238)

The compound described above: Anthocyanin
KEGG compound C15549
Also called: Anthocyanidin 3-glycoside

Comment:
  Generic compound in reaction hierarchy

Cross-references:
  CAS: 11029-12-2
  PubChem: 17396541
  ChEBI: 36121
